EIF4E2: innate immunity interactions
Curated in InnateDB. Organism: Homo sapiens.

- APP physically associates with EIF4E2 (physical association). protein array, PMID 21832049